dimethylaminomicheliolide
Rattus norvegicus, Comparative Toxicogenomics Database, MeSH C577929

Dimethylaminomicheliolide results in decreased expression of mRNA:
- Bcl2 (PMID 25658946)

Effects on cell and tissue processes:
- dimethylaminomicheliolide results in increased positive regulation of apoptotic process, in Cell Line, Tumor (PMID 25658946)
